Equation: atrazine + H2O = hydroxyatrazine + chloride + H(+)
Left side:
- atrazine: CHEBI:15930; formula C8H14ClN5, charge 0; SMILES CCNc1nc(Cl)nc(NC(C)C)n1
- H2O [water]: CHEBI:15377; formula H2O, charge 0; SMILES O
Right side:
- hydroxyatrazine [4-ethylamino-6-isopropylamino-1,3,5-triazin-2-ol]: CHEBI:18316; formula C8H15N5O, charge 0; SMILES CCNc1nc(O)nc(NC(C)C)n1
- chloride: CHEBI:17996; formula Cl, charge -1; SMILES [Cl-]
- H(+) [hydron]: CHEBI:15378; formula H, charge 1; SMILES [H+]
Reaction SMILES (left to right): CCNC1=NC(Cl)=NC(NC(C)C)=N1.[H]O[H]>>CCNC1=NC(O)=NC(NC(C)C)=N1.[Cl-].[H+]
Status: approved, chemically balanced.

Enzymes curated in Swiss-Prot (1 proteins, 1 organisms):
- Pseudomonas sp. (strain ADP): atzA (P72156; experimental; PMID:22768133, PMID:8759853)

Literature: PMID:11274097, PMID:7574646, PMID:12450410, PMID:8759853

Enzyme classification: EC 3.8.1.8, atrazine chlorohydrolase
Gene Ontology function: GO:0018788 atrazine chlorohydrolase activity
Cross-references: MetaCyc 3.8.1.8-RXN; KEGG R05558
Rhea entry RHEA:11312.
